Organism: Paracoccus denitrificans (strain Pd 1222)

Sub-pathway: UMP from uracil
Step 1 of 1: Uracil phosphoribosyltransferase, gene upp (Pden_2219), UniProt A1B467, EC 2.4.2.9
  UMP + diphosphate = 5-phospho-alpha-D-ribose 1-diphosphate + uracil [RHEA:13017]
  Cofactors: Mg(2+)
  Regulation: Allosterically activated by GTP.
  Function: Catalyzes the conversion of uracil and 5-phospho-alpha-D-ribose 1-diphosphate (PRPP) to UMP and diphosphate.
  Evidence for the pathway: by sequence model

Pathway: UMP biosynthesis via salvage pathway (pyrimidine metabolism) in Paracoccus denitrificans (strain Pd 1222).
